RHEA:26410: N-acetylmuramic acid 6-phosphate etherase

Enzyme classification: EC 4.2.1.126, N-acetylmuramic acid 6-phosphate etherase
Equation: N-acetyl-D-muramate 6-phosphate + H2O = N-acetyl-D-glucosamine 6-phosphate + (R)-lactate
Left side:
- N-acetyl-D-muramate 6-phosphate [N-acetylmuramate 6-phosphate]: CHEBI:58722; formula C11H17NO11P, charge -3; SMILES CC(=O)N[C@H]1C(O)O[C@H](COP(=O)([O-])[O-])[C@@H](O)[C@@H]1O[C@H](C)C(=O)[O-]
- H2O [water]: CHEBI:15377; formula H2O, charge 0; SMILES O
Right side:
- N-acetyl-D-glucosamine 6-phosphate [N-acetyl-D-glucosamine 6-phosphate(2−)]: CHEBI:57513; formula C8H14NO9P, charge -2; SMILES CC(=O)N[C@H]1C(O)O[C@H](COP(=O)([O-])[O-])[C@@H](O)[C@@H]1O
- (R)-lactate: CHEBI:16004; formula C3H5O3, charge -1; SMILES C[C@@H](O)C(=O)[O-]
Reaction SMILES (left to right): CC(=O)N[C@H]1C(O)O[C@H](COP(=O)([O-])[O-])[C@@H](O)[C@@H]1O[C@H](C)C(=O)[O-].[H]O[H]>>CC(=O)N[C@H]1C(O)O[C@H](COP(=O)([O-])[O-])[C@@H](O)[C@@H]1O.C[C@@H](O)C(=O)[O-]
Status: approved, chemically balanced.
Cross-references: KEGG R08555; EcoCyc RXN0-4641; MetaCyc RXN0-4641
General form of 1 reaction(s):
- N-acetyl-beta-D-muramate 6-phosphate + H2O = N-acetyl-beta-D-glucosamine 6-phosphate + (R)-lactate (RHEA:24956)

Enzymes curated in Swiss-Prot (204 proteins, 199 organisms):
- Escherichia coli (strain K12): murQ, N-acetylmuramic acid 6-phosphate etherase (P76535; experimental; PMID:15983044)
- Actinobacillus pleuropneumoniae serotype 3 (strain JL03): murQ, N-acetylmuramic acid 6-phosphate etherase (B0BRD0; by sequence model)
- Actinobacillus pleuropneumoniae serotype 5b (strain L20): murQ, N-acetylmuramic acid 6-phosphate etherase (A3N2I4; by sequence model)
- Actinobacillus pleuropneumoniae serotype 7 (strain AP76): murQ, N-acetylmuramic acid 6-phosphate etherase (B3GYL8; by sequence model)
- Actinobacillus succinogenes (strain ATCC 55618 / DSM 22257 / CCUG 43843 / 130Z): murQ, N-acetylmuramic acid 6-phosphate etherase (A6VKY9; by sequence model)
- Aeromonas hydrophila subsp. hydrophila (strain ATCC 7966 / DSM 30187 / BCRC 13018 / CCUG 14551 / JCM 1027 / KCTC 2358 / NCIMB 9240 / NCTC 8049): murQ, N-acetylmuramic acid 6-phosphate etherase (A0KFC0; by sequence model)
- Aliivibrio fischeri (strain ATCC 700601 / ES114) (Vibrio fischeri): murQ, N-acetylmuramic acid 6-phosphate etherase (Q5E5T7; by sequence model)
- Aliivibrio fischeri (strain MJ11) (Vibrio fischeri): murQ, N-acetylmuramic acid 6-phosphate etherase (B5FDJ8; by sequence model)
- Aliivibrio salmonicida (strain LFI1238) (Vibrio salmonicida (strain LFI1238)): murQ, N-acetylmuramic acid 6-phosphate etherase (B6EJZ8; by sequence model)
- Alkaliphilus metalliredigens (strain QYMF): murQ, N-acetylmuramic acid 6-phosphate etherase (A6TVQ2; by sequence model)
- Bacillus anthracis: murQ, N-acetylmuramic acid 6-phosphate etherase (Q81UP1; by sequence model)
- Bacillus anthracis (strain A0248): murQ, N-acetylmuramic acid 6-phosphate etherase (C3P1J8; by sequence model)
- Bacillus anthracis (strain CDC 684 / NRRL 3495): murQ, N-acetylmuramic acid 6-phosphate etherase (C3LE93; by sequence model)
- Bacillus cereus (strain 03BB102): murQ, N-acetylmuramic acid 6-phosphate etherase (C1EYT0; by sequence model)
- Bacillus cereus (strain AH187): murQ, N-acetylmuramic acid 6-phosphate etherase (B7HXH0; by sequence model)
- Bacillus cereus (strain AH820): murQ, N-acetylmuramic acid 6-phosphate etherase (B7JSA1; by sequence model)
- Bacillus cereus (strain ATCC 10987 / NRS 248): murQ, N-acetylmuramic acid 6-phosphate etherase (Q73D01; by sequence model)
- Bacillus cereus (strain ATCC 14579 / DSM 31 / CCUG 7414 / JCM 2152 / NBRC 15305 / NCIMB 9373 / NCTC 2599 / NRRL B-3711): murQ, N-acetylmuramic acid 6-phosphate etherase (Q81HH1; by sequence model)
- Bacillus cereus (strain B4264): murQ, N-acetylmuramic acid 6-phosphate etherase (B7HER4; by sequence model)
- Bacillus cereus (strain G9842): murQ, N-acetylmuramic acid 6-phosphate etherase (B7II82; by sequence model)
- Bacillus cereus (strain Q1): murQ, N-acetylmuramic acid 6-phosphate etherase (B9IR64; by sequence model)
- Bacillus cereus (strain ZK / E33L): murQ, N-acetylmuramic acid 6-phosphate etherase (Q63FJ0; by sequence model)
- Bacillus cytotoxicus (strain DSM 22905 / CIP 110041 / 391-98 / NVH 391-98): murQ, N-acetylmuramic acid 6-phosphate etherase (A7GLK9; by sequence model)
- Bacillus licheniformis (strain ATCC 14580 / DSM 13 / JCM 2505 / CCUG 7422 / NBRC 12200 / NCIMB 9375 / NCTC 10341 / NRRL NRS-1264 / Gibson 46): murQ2, N-acetylmuramic acid 6-phosphate etherase 2 (Q65CQ5; by sequence model); murQ1, N-acetylmuramic acid 6-phosphate etherase 1 (Q65P54; by sequence model)
- Bacillus mycoides (strain KBAB4) (Bacillus weihenstephanensis): murQ, N-acetylmuramic acid 6-phosphate etherase (A9VGE7; by sequence model)
- Bacillus pumilus (strain SAFR-032): murQ, N-acetylmuramic acid 6-phosphate etherase (A8F9E0; by sequence model)
- Bacillus subtilis (strain 168): murQ, N-acetylmuramic acid 6-phosphate etherase (Q45582; by sequence model)
- Bacillus thuringiensis subsp. konkukian (strain 97-27): murQ, N-acetylmuramic acid 6-phosphate etherase (Q6HMZ5; by sequence model)
- Bacillus velezensis (strain DSM 23117 / BGSC 10A6 / LMG 26770 / FZB42) (Bacillus amyloliquefaciens subsp. plantarum): murQ, N-acetylmuramic acid 6-phosphate etherase (A7Z0U6; by sequence model)
- Bacteroides fragilis (strain ATCC 25285 / DSM 2151 / CCUG 4856 / JCM 11019 / LMG 10263 / NCTC 9343 / Onslow / VPI 2553 / EN-2): murQ, N-acetylmuramic acid 6-phosphate etherase (Q5LI89; by sequence model)
- Bacteroides fragilis (strain YCH46): murQ, N-acetylmuramic acid 6-phosphate etherase (Q64ZA1; by sequence model)
- Bacteroides thetaiotaomicron (strain ATCC 29148 / DSM 2079 / JCM 5827 / CCUG 10774 / NCTC 10582 / VPI-5482 / E50): murQ, N-acetylmuramic acid 6-phosphate etherase (Q8ABH7; by sequence model)
- Brucella anthropi (strain ATCC 49188 / DSM 6882 / CCUG 24695 / JCM 21032 / LMG 3331 / NBRC 15819 / NCTC 12168 / Alc 37) (Ochrobactrum anthropi): murQ, N-acetylmuramic acid 6-phosphate etherase (A6X3M9; by sequence model)
- Burkholderia lata (strain ATCC 17760 / DSM 23089 / LMG 22485 / NCIMB 9086 / R18194 / 383): murQ, N-acetylmuramic acid 6-phosphate etherase (Q39MM8; by sequence model)
- Caldanaerobacter subterraneus subsp. tengcongensis (strain DSM 15242 / JCM 11007 / NBRC 100824 / MB4) (Thermoanaerobacter tengcongensis): murQ, N-acetylmuramic acid 6-phosphate etherase (Q8RD35; by sequence model)
- Christiangramia forsetii (strain DSM 17595 / CGMCC 1.15422 / KT0803) (Gramella forsetii): murQ, N-acetylmuramic acid 6-phosphate etherase (A0M6M4; by sequence model)
- Clostridioides difficile (strain 630) (Peptoclostridium difficile): murQ, N-acetylmuramic acid 6-phosphate etherase (Q184N3; by sequence model)
- Clostridium acetobutylicum (strain ATCC 824 / DSM 792 / JCM 1419 / IAM 19013 / LMG 5710 / NBRC 13948 / NRRL B-527 / VKM B-1787 / 2291 / W): murQ, N-acetylmuramic acid 6-phosphate etherase (Q97MM1; by sequence model)
- Clostridium beijerinckii (strain ATCC 51743 / NCIMB 8052) (Clostridium acetobutylicum): murQ, N-acetylmuramic acid 6-phosphate etherase (A6LUQ7; by sequence model)
- Clostridium botulinum (strain 657 / Type Ba4): murQ, N-acetylmuramic acid 6-phosphate etherase (C3KUL4; by sequence model)
- Clostridium botulinum (strain ATCC 19397 / Type A): murQ, N-acetylmuramic acid 6-phosphate etherase (A7FTM1; by sequence model)
- Clostridium botulinum (strain Eklund 17B / Type B): murQ, N-acetylmuramic acid 6-phosphate etherase (B2TPW8; by sequence model)
- Clostridium botulinum (strain Hall / ATCC 3502 / NCTC 13319 / Type A): murQ, N-acetylmuramic acid 6-phosphate etherase (A5I1H8; by sequence model)
- Clostridium botulinum (strain Kyoto / Type A2): murQ, N-acetylmuramic acid 6-phosphate etherase (C1FLJ7; by sequence model)
- Clostridium botulinum (strain Langeland / NCTC 10281 / Type F): murQ, N-acetylmuramic acid 6-phosphate etherase (A7GD48; by sequence model)
- Clostridium botulinum (strain Loch Maree / Type A3): murQ, N-acetylmuramic acid 6-phosphate etherase (B1L0G9; by sequence model)
- Clostridium botulinum (strain Okra / Type B1): murQ, N-acetylmuramic acid 6-phosphate etherase (B1IK79; by sequence model)
- Colwellia psychrerythraea (strain 34H / ATCC BAA-681) (Vibrio psychroerythus): murQ, N-acetylmuramic acid 6-phosphate etherase (Q480D3; by sequence model)
- Crocosphaera subtropica (strain ATCC 51142 / BH68) (Cyanothece sp. (strain ATCC 51142)): murQ, N-acetylmuramic acid 6-phosphate etherase (B1WPP6; by sequence model)
- Cronobacter sakazakii (strain ATCC BAA-894) (Enterobacter sakazakii): murQ, N-acetylmuramic acid 6-phosphate etherase (A7MGZ1; by sequence model)
- Cutibacterium acnes (strain DSM 16379 / KPA171202) (Propionibacterium acnes): murQ, N-acetylmuramic acid 6-phosphate etherase (Q6A8M7; by sequence model)
- Deinococcus geothermalis (strain DSM 11300 / CIP 105573 / AG-3a): murQ, N-acetylmuramic acid 6-phosphate etherase (Q1J3J3; by sequence model)
- Deinococcus radiodurans (strain ATCC 13939 / DSM 20539 / JCM 16871 / CCUG 27074 / LMG 4051 / NBRC 15346 / NCIMB 9279 / VKM B-1422 / R1): murQ, N-acetylmuramic acid 6-phosphate etherase (Q9RYU5; by sequence model)
- Edwardsiella ictaluri (strain 93-146): murQ, N-acetylmuramic acid 6-phosphate etherase (C5BBH3; by sequence model)
- Enterobacter sp. (strain 638): murQ, N-acetylmuramic acid 6-phosphate etherase (A4WDD1; by sequence model)
- Enterococcus faecalis (strain ATCC 700802 / V583): murQ2, N-acetylmuramic acid 6-phosphate etherase 2 (Q831R4; by sequence model); murQ1, N-acetylmuramic acid 6-phosphate etherase 1 (Q838I8; by sequence model)
- Erwinia tasmaniensis (strain DSM 17950 / CFBP 7177 / CIP 109463 / NCPPB 4357 / Et1/99): murQ, N-acetylmuramic acid 6-phosphate etherase (B2VEB1; by sequence model)
- Escherichia coli (strain 55989 / EAEC): murQ, N-acetylmuramic acid 6-phosphate etherase (B7LCH2; by sequence model)
- Escherichia coli (strain ATCC 8739 / DSM 1576 / NBRC 3972 / NCIMB 8545 / WDCM 00012 / Crooks): murQ, N-acetylmuramic acid 6-phosphate etherase (B1IX44; by sequence model)
- Escherichia coli (strain K12 / DH10B): murQ, N-acetylmuramic acid 6-phosphate etherase (B1XA99; by sequence model)
- Escherichia coli (strain K12 / MC4100 / BW2952): murQ, N-acetylmuramic acid 6-phosphate etherase (C4ZVV9; by sequence model)
- Escherichia coli (strain SE11): murQ, N-acetylmuramic acid 6-phosphate etherase (B6I504; by sequence model)
- Escherichia coli (strain SMS-3-5 / SECEC): murQ, N-acetylmuramic acid 6-phosphate etherase (B1LMM2; by sequence model)
- Escherichia coli (strain UTI89 / UPEC): murQ, N-acetylmuramic acid 6-phosphate etherase (Q1R8U4; by sequence model)
- Escherichia coli O127:H6 (strain E2348/69 / EPEC): murQ, N-acetylmuramic acid 6-phosphate etherase (B7UGC8; by sequence model)
- Escherichia coli O139:H28 (strain E24377A / ETEC): murQ, N-acetylmuramic acid 6-phosphate etherase (A7ZPM8; by sequence model)
- Escherichia coli O157:H7: murQ, N-acetylmuramic acid 6-phosphate etherase (Q8XBJ2; by sequence model)
- Escherichia coli O157:H7 (strain EC4115 / EHEC): murQ, N-acetylmuramic acid 6-phosphate etherase (B5YZX3; by sequence model)
- Escherichia coli O17:K52:H18 (strain UMN026 / ExPEC): murQ, N-acetylmuramic acid 6-phosphate etherase (B7N618; by sequence model)
- Escherichia coli O1:K1 / APEC: murQ, N-acetylmuramic acid 6-phosphate etherase (A1ADU3; by sequence model)
- Escherichia coli O45:K1 (strain S88 / ExPEC): murQ, N-acetylmuramic acid 6-phosphate etherase (B7MHT0; by sequence model)
- Escherichia coli O6:H1 (strain CFT073 / ATCC 700928 / UPEC): murQ, N-acetylmuramic acid 6-phosphate etherase (Q8FFB0; by sequence model)
- Escherichia coli O6:K15:H31 (strain 536 / UPEC): murQ, N-acetylmuramic acid 6-phosphate etherase (Q0TF40; by sequence model)
- Escherichia coli O7:K1 (strain IAI39 / ExPEC): murQ, N-acetylmuramic acid 6-phosphate etherase (B7NPW4; by sequence model)
- Escherichia coli O8 (strain IAI1): murQ, N-acetylmuramic acid 6-phosphate etherase (B7M6T7; by sequence model)
- Escherichia coli O81 (strain ED1a): murQ, N-acetylmuramic acid 6-phosphate etherase (B7MY79; by sequence model)
- Escherichia coli O9:H4 (strain HS): murQ, N-acetylmuramic acid 6-phosphate etherase (A8A2S5; by sequence model)
- Escherichia fergusonii (strain ATCC 35469 / DSM 13698 / CCUG 18766 / IAM 14443 / JCM 21226 / LMG 7866 / NBRC 102419 / NCTC 12128 / CDC 0568-73): murQ, N-acetylmuramic acid 6-phosphate etherase (B7LKK7; by sequence model)
- Exiguobacterium sp. (strain ATCC BAA-1283 / AT1b): murQ, N-acetylmuramic acid 6-phosphate etherase (C4KZ07; by sequence model)
- Francisella philomiragia subsp. philomiragia (strain ATCC 25017 / CCUG 19701 / FSC 153 / O#319-036): murQ, N-acetylmuramic acid 6-phosphate etherase (B0TXA4; by sequence model)
- Francisella tularensis subsp. holarctica (strain LVS): murQ, N-acetylmuramic acid 6-phosphate etherase (Q2A5B0; by sequence model)
- Francisella tularensis subsp. novicida (strain ATCC 15482 / CCUG 33449 / U112): murQ, N-acetylmuramic acid 6-phosphate etherase (A0Q804; by sequence model)
- Francisella tularensis subsp. tularensis (strain SCHU S4 / Schu 4): murQ, N-acetylmuramic acid 6-phosphate etherase (Q5NEW3; by sequence model)
- Geobacillus sp. (strain WCH70): murQ, N-acetylmuramic acid 6-phosphate etherase (C5DAG6; by sequence model)
- Geobacillus thermodenitrificans (strain NG80-2): murQ, N-acetylmuramic acid 6-phosphate etherase (A4IPI2; by sequence model)
- Glaesserella parasuis serovar 5 (strain SH0165) (Haemophilus parasuis): murQ, N-acetylmuramic acid 6-phosphate etherase (B8F4V1; by sequence model)
- Gloeobacter violaceus (strain ATCC 29082 / PCC 7421): murQ, N-acetylmuramic acid 6-phosphate etherase (Q7NE68; by sequence model)
- Gloeothece citriformis (strain PCC 7424) (Cyanothece sp. (strain PCC 7424)): murQ, N-acetylmuramic acid 6-phosphate etherase (B7KFK5; by sequence model)
- Haemophilus influenzae (strain ATCC 51907 / DSM 11121 / KW20 / Rd): murQ, N-acetylmuramic acid 6-phosphate etherase (P44862)
- Halalkalibacterium halodurans (strain ATCC BAA-125 / DSM 18197 / FERM 7344 / JCM 9153 / C-125) (Bacillus halodurans): murQ, N-acetylmuramic acid 6-phosphate etherase (Q9K6Z9; by sequence model)
- Histophilus somni (strain 129Pt) (Haemophilus somnus): murQ, N-acetylmuramic acid 6-phosphate etherase (Q0I1F8; by sequence model)
- Histophilus somni (strain 2336) (Haemophilus somnus): murQ, N-acetylmuramic acid 6-phosphate etherase (B0UW11; by sequence model)
- Jannaschia sp. (strain CCS1): murQ, N-acetylmuramic acid 6-phosphate etherase (Q28KP2; by sequence model)
- Klebsiella aerogenes (Enterobacter aerogenes): murQ, N-acetylmuramic acid 6-phosphate etherase (Q8GC81; by sequence model)
- Lactiplantibacillus plantarum (strain ATCC BAA-793 / NCIMB 8826 / WCFS1) (Lactobacillus plantarum): murQ2, N-acetylmuramic acid 6-phosphate etherase 2 (Q88SB0; by sequence model); murQ1, N-acetylmuramic acid 6-phosphate etherase 1 (Q88SC3; by sequence model)
- Lactobacillus acidophilus (strain ATCC 700396 / NCK56 / N2 / NCFM): murQ, N-acetylmuramic acid 6-phosphate etherase (Q5FIF8; by sequence model)
- Lactobacillus gasseri (strain ATCC 33323 / DSM 20243 / BCRC 14619 / CIP 102991 / JCM 1131 / KCTC 3163 / NCIMB 11718 / NCTC 13722 / AM63): murQ, N-acetylmuramic acid 6-phosphate etherase (Q040J1; by sequence model)
- Lactobacillus johnsonii (strain CNCM I-12250 / La1 / NCC 533): murQ, N-acetylmuramic acid 6-phosphate etherase (Q74HC8; by sequence model)
- Lactococcus lactis subsp. cremoris (strain MG1363): murQ, N-acetylmuramic acid 6-phosphate etherase (A2RL43; by sequence model)
- Lactococcus lactis subsp. cremoris (strain SK11): murQ, N-acetylmuramic acid 6-phosphate etherase (Q02Z51; by sequence model)
- Lactococcus lactis subsp. lactis (strain IL1403) (Streptococcus lactis): murQ, N-acetylmuramic acid 6-phosphate etherase (Q9CGG6; by sequence model)
- Levilactobacillus brevis (strain ATCC 367 / BCRC 12310 / CIP 105137 / JCM 1170 / LMG 11437 / NCIMB 947 / NCTC 947) (Lactobacillus brevis): murQ, N-acetylmuramic acid 6-phosphate etherase (Q03QK0; by sequence model)
- Listeria monocytogenes serotype 4b (strain CLIP80459): murQ, N-acetylmuramic acid 6-phosphate etherase (C1KVV7; by sequence model)
- Listeria monocytogenes serotype 4b (strain F2365): murQ, N-acetylmuramic acid 6-phosphate etherase (Q71Z09; by sequence model)
- Listeria welshimeri serovar 6b (strain ATCC 35897 / DSM 20650 / CCUG 15529 / CIP 8149 / NCTC 11857 / SLCC 5334 / V8): murQ, N-acetylmuramic acid 6-phosphate etherase (A0AJB3; by sequence model)
- Mannheimia succiniciproducens (strain KCTC 0769BP / MBEL55E): murQ, N-acetylmuramic acid 6-phosphate etherase (Q65R16; by sequence model)
- Mesorhizobium japonicum (strain LMG 29417 / CECT 9101 / MAFF 303099) (Mesorhizobium loti (strain MAFF 303099)): murQ, N-acetylmuramic acid 6-phosphate etherase (Q986Q8; by sequence model)
- Microcystis aeruginosa (strain NIES-843 / IAM M-2473): murQ, N-acetylmuramic acid 6-phosphate etherase (B0JQG3; by sequence model)
- Mycolicibacterium smegmatis (strain ATCC 700084 / mc(2)155) (Mycobacterium smegmatis): murQ, N-acetylmuramic acid 6-phosphate etherase (A0QNX1; by sequence model)
- Mycoplasma mycoides subsp. mycoides SC (strain CCUG 32753 / NCTC 10114 / PG1): murQ, N-acetylmuramic acid 6-phosphate etherase (Q6MTZ7; by sequence model)
- Nostoc punctiforme (strain ATCC 29133 / PCC 73102): murQ, N-acetylmuramic acid 6-phosphate etherase (B2IU18; by sequence model)
- Nostoc sp. (strain PCC 7120 / SAG 25.82 / UTEX 2576): murQ, N-acetylmuramic acid 6-phosphate etherase (Q8YUC0; by sequence model)
- Oceanobacillus iheyensis (strain DSM 14371 / CIP 107618 / JCM 11309 / KCTC 3954 / HTE831): murQ, N-acetylmuramic acid 6-phosphate etherase (Q8ESL3; by sequence model)
- Oenococcus oeni (strain ATCC BAA-331 / PSU-1): murQ, N-acetylmuramic acid 6-phosphate etherase (Q04HN0; by sequence model)
- Parasynechococcus marenigrum (strain WH8102): murQ, N-acetylmuramic acid 6-phosphate etherase (Q7U6S0; by sequence model)
- Pasteurella multocida (strain Pm70): murQ, N-acetylmuramic acid 6-phosphate etherase (P57951; by sequence model)
- Pectobacterium atrosepticum (strain SCRI 1043 / ATCC BAA-672) (Erwinia carotovora subsp. atroseptica): murQ, N-acetylmuramic acid 6-phosphate etherase (Q6D234; by sequence model)
- Petrotoga mobilis (strain DSM 10674 / SJ95): murQ, N-acetylmuramic acid 6-phosphate etherase (A9BFQ1; by sequence model)
- Photobacterium profundum (strain SS9): murQ, N-acetylmuramic acid 6-phosphate etherase (Q6LL16; by sequence model)
- Photorhabdus laumondii subsp. laumondii (strain DSM 15139 / CIP 105565 / TT01) (Photorhabdus luminescens subsp. laumondii): murQ, N-acetylmuramic acid 6-phosphate etherase (Q7N9D8; by sequence model)
- Picosynechococcus sp. (strain ATCC 27264 / PCC 7002 / PR-6) (Agmenellum quadruplicatum): murQ, N-acetylmuramic acid 6-phosphate etherase (B1XMC7; by sequence model)
- Porphyromonas gingivalis (strain ATCC 33277 / DSM 20709 / CIP 103683 / JCM 12257 / NCTC 11834 / 2561): murQ, N-acetylmuramic acid 6-phosphate etherase (B2RK20; by sequence model)
- Porphyromonas gingivalis (strain ATCC BAA-308 / W83): murQ, N-acetylmuramic acid 6-phosphate etherase (Q7MVG5; by sequence model)
- Prochlorococcus marinus (strain MIT 9303): murQ, N-acetylmuramic acid 6-phosphate etherase (A2C9U9; by sequence model)
- Prochlorococcus marinus (strain MIT 9313): murQ, N-acetylmuramic acid 6-phosphate etherase (Q7V7N4; by sequence model)
- Prochlorococcus marinus (strain NATL1A): murQ, N-acetylmuramic acid 6-phosphate etherase (A2C236; by sequence model)
- Prochlorococcus marinus (strain NATL2A): murQ, N-acetylmuramic acid 6-phosphate etherase (Q46L21; by sequence model)
- Prochlorococcus marinus (strain SARG / CCMP1375 / SS120): murQ, N-acetylmuramic acid 6-phosphate etherase (Q7VC01; by sequence model)
- Pseudoalteromonas atlantica (strain T6c / ATCC BAA-1087): murQ, N-acetylmuramic acid 6-phosphate etherase (Q15N71; by sequence model)
- Pseudothermotoga lettingae (strain ATCC BAA-301 / DSM 14385 / NBRC 107922 / TMO) (Thermotoga lettingae): murQ, N-acetylmuramic acid 6-phosphate etherase (A8F7W0; by sequence model)
- Psychromonas ingrahamii (strain DSM 17664 / CCUG 51855 / 37): murQ, N-acetylmuramic acid 6-phosphate etherase (A1STT9; by sequence model)
- Rhizobium rhizogenes (strain K84 / ATCC BAA-868) (Agrobacterium radiobacter): murQ, N-acetylmuramic acid 6-phosphate etherase (B9JJJ9; by sequence model)
- Rhodopirellula baltica (strain DSM 10527 / NCIMB 13988 / SH1): murQ, N-acetylmuramic acid 6-phosphate etherase (Q7UNL6; by sequence model)
- Rippkaea orientalis (strain PCC 8801 / RF-1) (Cyanothece sp. (strain PCC 8801)): murQ, N-acetylmuramic acid 6-phosphate etherase (B7JYZ1; by sequence model)
- Rubrobacter xylanophilus (strain DSM 9941 / JCM 11954 / NBRC 16129 / PRD-1): murQ, N-acetylmuramic acid 6-phosphate etherase (Q1AYD7; by sequence model)
- Salinibacter ruber (strain DSM 13855 / M31): murQ, N-acetylmuramic acid 6-phosphate etherase (Q2S6G3; by sequence model)
- Salmonella agona (strain SL483): murQ, N-acetylmuramic acid 6-phosphate etherase (B5F1F1; by sequence model)
- Salmonella choleraesuis (strain SC-B67): murQ, N-acetylmuramic acid 6-phosphate etherase (Q57LE0; by sequence model)
- Salmonella dublin (strain CT_02021853): murQ, N-acetylmuramic acid 6-phosphate etherase (B5FRB5; by sequence model)
- Salmonella enteritidis PT4 (strain P125109): murQ, N-acetylmuramic acid 6-phosphate etherase (B5QTT8; by sequence model)
- Salmonella gallinarum (strain 287/91 / NCTC 13346): murQ, N-acetylmuramic acid 6-phosphate etherase (B5RD39; by sequence model)
- Salmonella heidelberg (strain SL476): murQ, N-acetylmuramic acid 6-phosphate etherase (B4TDE5; by sequence model)
- Salmonella newport (strain SL254): murQ, N-acetylmuramic acid 6-phosphate etherase (B4T1E8; by sequence model)
- Salmonella paratyphi A (strain AKU_12601): murQ, N-acetylmuramic acid 6-phosphate etherase (B5BAU0; by sequence model)
- Salmonella paratyphi A (strain ATCC 9150 / SARB42): murQ, N-acetylmuramic acid 6-phosphate etherase (Q5PII8; by sequence model)
- Salmonella paratyphi B (strain ATCC BAA-1250 / SPB7): murQ, N-acetylmuramic acid 6-phosphate etherase (A9N1U1; by sequence model)
- Salmonella schwarzengrund (strain CVM19633): murQ, N-acetylmuramic acid 6-phosphate etherase (B4TS04; by sequence model)
- Salmonella typhi: murQ, N-acetylmuramic acid 6-phosphate etherase (Q8Z4L2; by sequence model)
- Salmonella typhimurium (strain LT2 / SGSC1412 / ATCC 700720): murQ, N-acetylmuramic acid 6-phosphate etherase (Q8ZN25; by sequence model)
- Serratia proteamaculans (strain 568): murQ, N-acetylmuramic acid 6-phosphate etherase (A8GI17; by sequence model)
- Shigella boydii serotype 18 (strain CDC 3083-94 / BS512): murQ, N-acetylmuramic acid 6-phosphate etherase (B2TX17; by sequence model)
- Shigella boydii serotype 4 (strain Sb227): murQ, N-acetylmuramic acid 6-phosphate etherase (Q31Y51; by sequence model)
- Shigella dysenteriae serotype 1 (strain Sd197): murQ, N-acetylmuramic acid 6-phosphate etherase (Q32DC6; by sequence model)
- Shigella flexneri: murQ, N-acetylmuramic acid 6-phosphate etherase (Q83QN4; by sequence model)
- Shigella flexneri serotype 5b (strain 8401): murQ, N-acetylmuramic acid 6-phosphate etherase (Q0T280; by sequence model)
- Shigella sonnei (strain Ss046): murQ, N-acetylmuramic acid 6-phosphate etherase (Q3YZB4; by sequence model)
- Shouchella clausii (strain KSM-K16) (Alkalihalobacillus clausii): murQ, N-acetylmuramic acid 6-phosphate etherase (Q5WLA2; by sequence model)
- Staphylococcus aureus (strain COL): murQ, N-acetylmuramic acid 6-phosphate etherase (Q5HJI1; by sequence model)
- Staphylococcus aureus (strain MRSA252): murQ, N-acetylmuramic acid 6-phosphate etherase (Q6GKB5; by sequence model)
- Staphylococcus aureus (strain MSSA476): murQ, N-acetylmuramic acid 6-phosphate etherase (Q6GCT5; by sequence model)
- Staphylococcus aureus (strain MW2): murQ, N-acetylmuramic acid 6-phosphate etherase (Q7A1Y2; by sequence model)
- Staphylococcus aureus (strain Mu50 / ATCC 700699): murQ, N-acetylmuramic acid 6-phosphate etherase (Q99X30; by sequence model)
- Staphylococcus aureus (strain N315): murQ, N-acetylmuramic acid 6-phosphate etherase (Q7A805; by sequence model)
- Staphylococcus aureus (strain NCTC 8325 / PS 47): murQ, N-acetylmuramic acid 6-phosphate etherase (Q2G1G6; by sequence model)
- Staphylococcus aureus (strain USA300): murQ, N-acetylmuramic acid 6-phosphate etherase (Q2FK71; by sequence model)
- Staphylococcus aureus (strain bovine RF122 / ET3-1): murQ, N-acetylmuramic acid 6-phosphate etherase (Q2YUY9; by sequence model)
- Staphylococcus epidermidis (strain ATCC 12228 / FDA PCI 1200): murQ, N-acetylmuramic acid 6-phosphate etherase (Q8CRD9; by sequence model)
- Staphylococcus epidermidis (strain ATCC 35984 / DSM 28319 / BCRC 17069 / CCUG 31568 / BM 3577 / RP62A): murQ, N-acetylmuramic acid 6-phosphate etherase (Q5HLT3; by sequence model)
- Staphylococcus haemolyticus (strain JCSC1435): murQ, N-acetylmuramic acid 6-phosphate etherase (Q4L8H4; by sequence model)
- Staphylococcus saprophyticus subsp. saprophyticus (strain ATCC 15305 / DSM 20229 / NCIMB 8711 / NCTC 7292 / S-41): murQ, N-acetylmuramic acid 6-phosphate etherase (Q49ZN6; by sequence model)
- Streptomyces avermitilis (strain ATCC 31267 / DSM 46492 / JCM 5070 / NBRC 14893 / NCIMB 12804 / NRRL 8165 / MA-4680): murQ, N-acetylmuramic acid 6-phosphate etherase (Q82GH3; by sequence model)
- Streptomyces coelicolor (strain ATCC BAA-471 / A3(2) / M145): murQ, N-acetylmuramic acid 6-phosphate etherase (Q9KXT4; by sequence model)
- Symbiobacterium thermophilum (strain DSM 24528 / JCM 14929 / IAM 14863 / T): murQ, N-acetylmuramic acid 6-phosphate etherase (Q67RV4; by sequence model)
- Synechococcus elongatus (strain ATCC 33912 / PCC 7942 / FACHB-805) (Anacystis nidulans R2): murQ, N-acetylmuramic acid 6-phosphate etherase (O33701; by sequence model)
- Synechococcus sp. (strain ATCC 27144 / PCC 6301 / SAUG 1402/1) (Anacystis nidulans): murQ, N-acetylmuramic acid 6-phosphate etherase (Q5N1U7; by sequence model)
- Synechococcus sp. (strain CC9605): murQ, N-acetylmuramic acid 6-phosphate etherase (Q3AJT5; by sequence model)
- Synechococcus sp. (strain CC9902): murQ, N-acetylmuramic acid 6-phosphate etherase (Q3AXW8; by sequence model)
- Synechococcus sp. (strain JA-2-3B'a(2-13)) (Cyanobacteria bacterium Yellowstone B-Prime): murQ, N-acetylmuramic acid 6-phosphate etherase (Q2JMP1; by sequence model)
- Synechocystis sp. (strain ATCC 27184 / PCC 6803 / Kazusa): murQ, N-acetylmuramic acid 6-phosphate etherase (P73585; by sequence model)
- Thermoanaerobacter sp. (strain X514): murQ, N-acetylmuramic acid 6-phosphate etherase (B0K1N2; by sequence model)
- Thermobifida fusca (strain YX): murQ, N-acetylmuramic acid 6-phosphate etherase (Q47U25; by sequence model)
- Thermosynechococcus vestitus (strain NIES-2133 / IAM M-273 / BP-1): murQ, N-acetylmuramic acid 6-phosphate etherase (Q8DJQ1; by sequence model)
- Trichodesmium erythraeum (strain IMS101): murQ, N-acetylmuramic acid 6-phosphate etherase (Q119L1; by sequence model)
- Trichormus variabilis (strain ATCC 29413 / PCC 7937) (Anabaena variabilis): murQ, N-acetylmuramic acid 6-phosphate etherase (Q3MGL8; by sequence model)
- Vibrio atlanticus (strain LGP32) (Vibrio splendidus (strain Mel32)): murQ, N-acetylmuramic acid 6-phosphate etherase (B7VJM5; by sequence model)
- Vibrio campbellii (strain ATCC BAA-1116): murQ, N-acetylmuramic acid 6-phosphate etherase (A7MTC9; by sequence model)
- Vibrio cholerae serotype O1 (strain ATCC 39315 / El Tor Inaba N16961): murQ2, N-acetylmuramic acid 6-phosphate etherase 2 (Q9KU39; by sequence model); murQ1, N-acetylmuramic acid 6-phosphate etherase 1 (Q9KVE0; by sequence model)
- Vibrio parahaemolyticus serotype O3:K6 (strain RIMD 2210633): murQ2, N-acetylmuramic acid 6-phosphate etherase 2 (Q87FD6; by sequence model); murQ1, N-acetylmuramic acid 6-phosphate etherase 1 (Q87S81; by sequence model)
- Vibrio vulnificus (strain CMCP6): murQ, N-acetylmuramic acid 6-phosphate etherase (Q8D4Z4; by sequence model)
- Vibrio vulnificus (strain YJ016): murQ, N-acetylmuramic acid 6-phosphate etherase (Q7MBS3; by sequence model)
- Yersinia pestis: murQ, N-acetylmuramic acid 6-phosphate etherase (Q8ZCP8; by sequence model)
- Yersinia pestis (strain Pestoides F): murQ, N-acetylmuramic acid 6-phosphate etherase (A4TMY1; by sequence model)
- Yersinia pestis bv. Antiqua (strain Angola): murQ, N-acetylmuramic acid 6-phosphate etherase (A9R410; by sequence model)
- Yersinia pestis bv. Antiqua (strain Antiqua): murQ, N-acetylmuramic acid 6-phosphate etherase (Q1C5E3; by sequence model)
- Yersinia pestis bv. Antiqua (strain Nepal516): murQ, N-acetylmuramic acid 6-phosphate etherase (Q1CKD6; by sequence model)
- Yersinia pseudotuberculosis serotype I (strain IP32953): murQ, N-acetylmuramic acid 6-phosphate etherase (Q667V7; by sequence model)
- Yersinia pseudotuberculosis serotype IB (strain PB1/+): murQ, N-acetylmuramic acid 6-phosphate etherase (B2KA40; by sequence model)
- Yersinia pseudotuberculosis serotype O:1b (strain IP 31758): murQ, N-acetylmuramic acid 6-phosphate etherase (A7FFU6; by sequence model)
- Yersinia pseudotuberculosis serotype O:3 (strain YPIII): murQ, N-acetylmuramic acid 6-phosphate etherase (B1JRW1; by sequence model)

Literature: PMID:15983044, PMID:18837509, PMID:16452451, PMID:15901686
